Coagulation
Source: PathBank, through Pathway Commons. Organism: Homo sapiens.
These relations were computed from reaction records, so a cited paper may support only one of the underlying steps.

Binary relations derived from the pathway's reactions:
Each of F13A1, F13B changes the state of FGA, FGB, FGG.
vitamin K epoxide is consumed under control of GGCX; VKORC1 [PMID 23928358, 29581108].
vitamin K epoxide is used to produce phylloquinone.
Each of GGCX, VKORC1 controls production of phylloquinone.
Found in complexes with one another: FGA, FGB, FGG [PMID 19296670].
Found in complexes with one another: F13A1, F13B [PMID 12524220, 14681455, 27363989].
Found in complexes with one another: F3, F7 [PMID 7662667, 12787023].
Found in complexes with one another: F8, F9.

Genes (11): F13A1, F13B, F3, F7, F8, F9, FGA, FGB, FGG, GGCX, VKORC1
Small molecules (2): phylloquinone; vitamin K epoxide